Reactions with no subsystem in an organism that the file does not name (part 1 of 3)
Subsystem of Published model iMH551, a genome-scale metabolic model of an organism that the file does not name. It holds 676 reactions.

1. putative 3-hydroxyacyl-CoAdehydrogenase (R0000)
   NAD + (2S,3S)-3-Hydroxy-2-methylbutanoyl-CoA → 2-Methylacetoacetyl-CoA + H + NADH  (no Compartment)

2. acetyl-CoAacetyltransferase homologue (R0073)
   2-Methylacetoacetyl-CoA + CoA → Acetyl-CoA + Propanoyl-CoA  (no Compartment)

3. branched-chainalpha-ketoaciddehydrogenaseE2 (R0015)
   1H-Imidazole-4-ethanamine + Acetyl-CoA → 4-(beta-Acetylaminoethyl)imidazole + CoA  (no Compartment)

4. branched-chainalpha-ketoaciddehydrogenaseE2 (R0018)
   2,3,4,5-Tetrahydrodipicolinate + Acetyl-CoA → CoA + N-Acetyl-L-2-amino-6-oxopimelate  (no Compartment)

5. His C homolog (R0129)
   L-Glutamate + N-Acetyl-L-2-amino-6-oxopimelate → 2-Oxoglutarate + N6-Acetyl-LL-2,6-diaminoheptanedioate  (no Compartment)

6. hypothetical 4-aminobutyrate aminotransferase (R0042)
   2-Oxoglutarate + 4-Aminobutanoate ⇌ L-Glutamate + Succinate_semialdehyde  (no Compartment)

7. branched-chainaminoacidaminotransferase (R0007)
   L-Glutamate + (R)-2-Oxo-3-methylpentanoate → 2-Oxoglutarate + L-Isoleucine  (no Compartment)

8. D-alanineaminotransferase (R0076)
   2-Oxoglutarate + D-Lysine → 6-Amino-2-oxohexanoate + D-Glutamate  (no Compartment)

9. D-alanineaminotransferase (R0077)
   2-Oxoglutarate + D-Phenylalanine ⇌ D-Glutamate + Phenylpyruvate  (no Compartment)

10. glutamateracemase (R0099)
   L-Glutamate ⇌ D-Glutamate  (no Compartment)

11. UDP-N-acetylmuramoylalanine--D-glutamate ligase (R0669)
   ATP + D-Glutamate + UDP-N-acetylmuramoyl-L-alanine → ADP + Orthophosphate + UDP-N-acetylmuramoyl-L-alanyl-D-glutamate  (no Compartment)

12. UDP-N-acetylmuramoyl-L-alanyl-D-glutamate-L-lysine ligase (R0388)
   ATP + L-Lysine + UDP-N-acetylmuramoyl-L-alanyl-D-glutamate → ADP + Orthophosphate + UDP-N-acetylmuramoyl-L-alanyl-gamma-D-glutamyl-L-lysine  (no Compartment)

13. UDP-N-acetylmuramoylalanyl-D-glutamyl-2,6-diaminopimelate--D-alanyl-D-alanineligase (R0389)
   ATP + D-Alanyl-D-alanine + UDP-N-acetylmuramoyl-L-alanyl-gamma-D-glutamyl-L-lysine → ADP + Orthophosphate + UDPMurAc(oyl-L-Ala-D-gamma-Glu-L-Lys-D-Ala-D-Ala)  (no Compartment)

14. phospho-N-muramicacid-pentapeptidetranslocase (R0398)
   UDPMurAc(oyl-L-Ala-D-gamma-Glu-L-Lys-D-Ala-D-Ala) → MurAc(oyl-L-Ala-D-gamma-Glu-L-Lys-D-Ala-D-Ala)-c55p + UMP  (no Compartment)

15. UDP-N-acetylglucosamine--N-acetylmuramyl-(pentapeptide)pyrophosphoryl-undecaprenolN-acetylglucosaminetransferase (R0391)
   MurAc(oyl-L-Ala-D-gamma-Glu-L-Lys-D-Ala-D-Ala)-c55p + UDP-N-acetyl-D-glucosamine → N-acetylmuramoyl-(N-acetylglucosamine)-L-alanyl-gamma-D-glutamyl-L-lysyl-D-alanyl-D-alanine-c55p + UDP  (no Compartment)

16. glutamine-ammonialigase (R0387)
   ATP + NH3 + N-acetylmuramoyl-(N-acetylglucosamine)-L-alanyl-gamma-D-glutamyl-L-lysyl-D-alanyl-D-alanine-c55p → ADP + N-acetylmuramoyl-(N-acetylglucosamine)-L-alanyl-D-isoglutaminyl-L-lysyl-D-alanyl-D-alanine-c55p + Orthophosphate  (no Compartment)

17. putative UDP-N-acetylmuramoylpentapeptide-lysine N6-alanyltransferase (R0385)
   5 Glycine + N-acetylmuramoyl-(N-acetylglucosamine)-L-alanyl-D-isoglutaminyl-L-lysyl-D-alanyl-D-alanine-c55p → N-acetylmuramoyl-(N-acetylglucosamine)-L-alanyl-D-isoglutaminyl-L-lysyl-(glycyl)5-D-alanyl-D-alanine-c55p  (no Compartment)

18. unspecified transglycosylase (R0396)
   N-acetylmuramoyl-(N-acetylglucosamine)-L-alanyl-D-isoglutaminyl-L-lysyl-(glycyl)5-D-alanyl-D-alanine-c55p → N-acetylmuramoyl-(N-acetylglucosamine)-L-alanyl-D-isoglutaminyl-L-lysyl-(glycyl)5-D-alanyl-D-alanine  (no Compartment)

19. unspecified transpeptidase (R0395)
   N-acetylmuramoyl-(N-acetylglucosamine)-L-alanyl-D-isoglutaminyl-L-lysyl-(glycyl)5-D-alanyl-D-alanine → Crosslinked_N-acetylmuramoyl-(N-acetylglucosamine)-L-alanyl-D-isoglutaminyl-L-lysyl-(glycyl)5-D-alanyl-D-alanine  (no Compartment)

20. D-alanineaminotransferase (R0390)
   Crosslinked_N-acetylmuramoyl-(N-acetylglucosamine)-L-alanyl-D-isoglutaminyl-L-lysyl-(glycyl)5-D-alanyl-D-alanine + H2O → Crosslinked_peptidoglycan + D-Alanine  (no Compartment)

21. R0220
   0.363 Crosslinked_peptidoglycan + 0.019 Wallteichoic_acid → 1gCellwall  (no Compartment)

22. R0221
   0.24 1gCellwall + 0.03 1gDNA + 0.07 1gLipid + 0.14 1gPool + 0.4 1gProtein + 0.12 1gRNA + 40 ATP → 40 ADP + Biomass + 40 Orthophosphate  (no Compartment)

23. alanineracemase (R0208)
   L-Alanine ⇌ D-Alanine  (no Compartment)

24. D-alanine-D-alanineligase (R0386)
   ATP + 2 D-Alanine → ADP + D-Alanyl-D-alanine + Orthophosphate  (no Compartment)

25. R0393
   2 ATP + 2 D-Alanine + N-acetyl-D-glucosaminemodified Wallteichoic acid-c55p → 2 AMP + 2 Pyrophosphate + Wallteichoic_acid-c55p  (no Compartment)

26. R0401
   Wallteichoic_acid-c55p → Wallteichoic_acid  (no Compartment)

27. R0465
   33 ATP + 33 D-Alanine + unmodified_Lipoteichoic_acid → 33 AMP + D-Alaninemodified Lipoteichoic acid + 33 Pyrophosphate  (no Compartment)

28. R0439
   D-Alaninemodified Lipoteichoic acid + 7 N-Acetyl-D-glucosamine-c55p → Lipoteichoic_acid  (no Compartment)

29. R0222
   0.1912 1,2-Dihexadecanoyl-sn-glycerol + 0.0115 3-D-Glucosyl-1,2-dihexadecanoylglycerol + 0.0574 Cardiolipin + 0.0688 Diglucosyl-dihexadecanoylglycerol + 0.0344 Lipoteichoic_acid + 0.0574 Lysylphosphatidylglycerol + 0.0765 MKbiomass + 0.4588 Phosphatidylglycerol → 1gLipid  (no Compartment)

30. D-alanine-D-alanyl carrierprotein ligase/ D-alanyl carrierprotein (R0666)
   ATP + D-Alanine + Poly(ribitol_phosphate) → AMP + O-D-Alanyl-poly(ribitol_phosphate) + Pyrophosphate  (no Compartment)

31. D-alanineaminotransferase (R0671)
   2-Oxoglutarate + D-Alanine ⇌ D-Glutamate + Pyruvate  (no Compartment)

32. putative cystathioninebeta-lyase (R0082)
   Hydrogen_sulfide + NH3 + Pyruvate → H2O + L-Cysteine  (no Compartment)

33. cystathioninegamma-synthase (R0195)
   L-Cysteine + O-Acetyl-L-homoserine ⇌ Acetate + L-Cystathionine  (no Compartment)

34. acetyl-CoA synthetase/ ligase (R0270)
   ATP + Acetate + CoA → AMP + Acetyl-CoA + Pyrophosphate  (no Compartment)

35. 2-isopropylmalatesynthase (R0052)
   3-Methyl-2-oxobutanoate + Acetyl-CoA + H2O → 2-Isopropylmalate + CoA  (no Compartment)

36. 3-isopropylmalatedehydrataselargesubunit (R0021)
   2-Isopropylmalate ⇌ 2-Isopropylmaleate + H2O  (no Compartment)

37. 3-isopropylmalatedehydratasesmallsubunit (R0022)
   2-Isopropylmaleate + H2O ⇌ 3-Isopropylmalate  (no Compartment)

38. 3-isopropylmalatedehydrogenase (R0036)
   3-Isopropylmalate + NAD ⇌ 3-Carboxy-4-methyl-2-oxopentanoate + H + NADH  (no Compartment)

39. spontaneous (R0032)
   3-Carboxy-4-methyl-2-oxopentanoate + H → 4-Methyl-2-oxopentanoate + CO2  (no Compartment)

40. branched-chainalpha-ketoaciddehydrogenaseE1 (R0045)
   4-Methyl-2-oxopentanoate + Lipoamide → CO2 + S-(3-Methylbutanoyl)-dihydrolipoamide  (no Compartment)

41. branched-chainalpha-ketoaciddehydrogenaseE2 (R0150)
   CoA + S-(3-Methylbutanoyl)-dihydrolipoamide → 3-Methylbutanoyl-CoA + Dihydrolipoamide  (no Compartment)

42. putative acyl-CoA dehydrogenase (R0040)
   3-Methylbutanoyl-CoA + FAD ⇌ 3-Methylcrotonyl-CoA + FADH2  (no Compartment)

43. putativ enoyl-CoAhydratase (R0034)
   3-Hydroxyisovaleryl-CoA ⇌ 3-Methylcrotonyl-CoA + H2O  (no Compartment)

44. dihydrolipoamidesuccinyltransferase (R0078)
   Dihydrolipoamide + Glutaryl-CoA ⇌ CoA + S-Glutaryldihydrolipoamide  (no Compartment)

45. pyruvate dehydrogenase (R0304)
   Dihydrolipoamide + NAD ⇌ H + Lipoamide + NADH  (no Compartment)

46. 2-oxoglutaratedehydrogenaseE1 (R0029)
   2-Oxoadipate + Lipoamide → CO2 + S-Glutaryldihydrolipoamide  (no Compartment)

47. branched-chainalpha-ketoaciddehydrogenaseE1 (R0039)
   3-Methyl-2-oxopentanoate + Lipoamide → CO2 + S-(2-Methylbutanoyl)-dihydrolipoamide  (no Compartment)

48. branched-chainalpha-ketoaciddehydrogenaseE2 (R0148)
   CoA + S-(2-Methylbutanoyl)-dihydrolipoamide → 2-Methylbutanoyl-CoA + Dihydrolipoamide  (no Compartment)

49. putative acyl-CoA dehydrogenase (R0023)
   2-Methylbutanoyl-CoA + FAD → 2-Methylbut-2-enoyl-CoA + FADH2  (no Compartment)

50. putativ enoyl-CoAhydratase (R0002)
   (2S,3S)-3-Hydroxy-2-methylbutanoyl-CoA ⇌ 2-Methylbut-2-enoyl-CoA + H2O  (no Compartment)

51. hypothetical protein, similar to butyryl-CoA dehydrogenase (R0024)
   2-Methylbutanoyl-CoA + Oxygen → 2-Methylbut-2-enoyl-CoA + 2 H2O  (no Compartment)

52. dihydrolipoamide succinyltransferase (R0345)
   Dihydrolipoamide + Succinyl-CoA ⇌ CoA + S-Succinyldihydrolipoamide  (no Compartment)

53. branched-chainalpha-ketoaciddehydrogenaseE2 (R0168)
   3-Methyl-2-oxobutanoate + Lipoamide → CO2 + S-(2-Methylpropanoyl)-dihydrolipoamide  (no Compartment)

54. branched-chainalpha-ketoaciddehydrogenaseE2 (R0149)
   CoA + S-(2-Methylpropanoyl)-dihydrolipoamide → 2-Methylpropanoyl-CoA + Dihydrolipoamide  (no Compartment)

55. putative acyl-CoA dehydrogenase (R0026)
   2-Methylpropanoyl-CoA + FAD → 2-Methylprop-2-enoyl-CoA + FADH2  (no Compartment)

56. putativ enoyl-CoAhydratase (R0025)
   2-Methylprop-2-enoyl-CoA + H2O → (S)-3-Hydroxyisobutyryl-CoA  (no Compartment)

57. butyryl-CoA dehydrogenase (R0027)
   2-Methylpropanoyl-CoA + Oxygen → 2-Methylprop-2-enoyl-CoA + 2 H2O  (no Compartment)

58. pyruvate dehydrogenase (R0250)
   2-(alpha-Hydroxyethyl)thiamine_diphosphate + Lipoamide ⇌ S-Acetyldihydrolipoamide + Thiamin_diphosphate  (no Compartment)

59. pyruvate dehydrogenase (R0289)
   CoA + S-Acetyldihydrolipoamide → Acetyl-CoA + Dihydrolipoamide  (no Compartment)

60. putative glycineC-acetyltransferase (R0053)
   Acetyl-CoA + Glycine ⇌ CoA + L-2-Amino-3-oxobutanoate  (no Compartment)

61. amino-acidN-acetyltransferase (R0054)
   Acetyl-CoA + L-Glutamate → CoA + N-Acetyl-L-glutamate  (no Compartment)

62. putative N-acetylglutamate5-phosphotransferase (R0063)
   ATP + N-Acetyl-L-glutamate → ADP + N-Acetyl-L-glutamate_5-phosphate  (no Compartment)

63. N-acetylglutamategamma-semialdehydedehydrogenase (R0130)
   NADP + N-Acetyl-L-glutamate_5-semialdehyde + Orthophosphate ⇌ H + NADPH + N-Acetyl-L-glutamate_5-phosphate  (no Compartment)

64. glutamateN-acetyltransferase (R0132)
   L-Glutamate + N-Acetylornithine ⇌ L-Ornithine + N-Acetyl-L-glutamate  (no Compartment)

65. ornithinecarbamoyltransferase (R0067)
   Carbamoyl_phosphate + L-Ornithine ⇌ L-Citrulline + Orthophosphate  (no Compartment)

66. argininosuccinatesynthase (R0059)
   ATP + L-Aspartate + L-Citrulline → AMP + N-(L-Arginino)succinate + Pyrophosphate  (no Compartment)

67. argininosuccinatelyase (R0126)
   N-(L-Arginino)succinate ⇌ Fumarate + L-Arginine  (no Compartment)

68. fumarate hydratase, class-II (R0245)
   (S)-Malate ⇌ Fumarate + H2O  (no Compartment)

69. adenylosuccinatelyase (R0677)
   1-(5'-Phosphoribosyl)-5-amino-4-(N-succinocarboxamide)-imidazole ⇌ 1-(5'-Phosphoribosyl)-5-amino-4-imidazolecarboxamide + Fumarate  (no Compartment)

70. phosphoribosyl aminoimidazolecarboxamide formyltransferase/ IMPcyclohydrolase (R0563)
   10-Formyltetrahydrofolate + 1-(5'-Phosphoribosyl)-5-amino-4-imidazolecarboxamide ⇌ 1-(5'-Phosphoribosyl)-5-formamido-4-imidazolecarboxamide + Tetrahydrofolate  (no Compartment)

71. IMPcyclohydrolase (R0745)
   H2O + IMP ⇌ 1-(5'-Phosphoribosyl)-5-formamido-4-imidazolecarboxamide  (no Compartment)

72. serinehydroxymethyltransferase (R0048)
   5,10-Methylenetetrahydrofolate + Glycine + H2O ⇌ L-Serine + Tetrahydrofolate  (no Compartment)

73. serineO-acetyltransferase (R0113)
   Acetyl-CoA + L-Serine ⇌ CoA + O-Acetyl-L-serine  (no Compartment)

74. cysteinesynthase (R0197)
   Hydrogen_sulfide + O-Acetyl-L-serine → Acetate + L-Cysteine  (no Compartment)

75. acetate-CoAligase (R0271)
   ATP + Acetate → Acetyl_adenylate + Pyrophosphate  (no Compartment)

76. acetyl-CoAsynthetase (R0261)
   Acetyl_adenylate + CoA ⇌ AMP + Acetyl-CoA  (no Compartment)

77. putative homoserine-o-acetyltransferase (R0055)
   Acetyl-CoA + L-Homoserine ⇌ CoA + O-Acetyl-L-homoserine  (no Compartment)

78. cystathioninegamma-synthase (R0196)
   L-Selenocysteine + O-Acetyl-L-homoserine → Acetate + L-Selenocystathionine  (no Compartment)

79. N-acetylglucosamine-6-phosphatedeacetylase (R0331)
   H2O + N-Acetyl-D-glucosamine_6-phosphate ⇌ Acetate + D-Glucosamine_6-phosphate  (no Compartment)

80. acetatekinase (R0665)
   ADP + Acetyl_phosphate ⇌ ATP + Acetate  (no Compartment)

81. glucosamine-6-phosphateisomerase (R0297)
   D-Glucosamine_6-phosphate + H2O → D-Fructose_6-phosphate + NH3  (no Compartment)

82. fructokinase,putative (R0273)
   ATP + D-Fructose ⇌ ADP + D-Fructose_6-phosphate  (no Compartment)

83. 6-phosphofructokinase (R0275)
   ATP + D-Fructose_6-phosphate → ADP + D-Fructose_1,6-bisphosphate  (no Compartment)

84. fructose-bisphosphatase (R0293)
   D-Fructose_1,6-bisphosphate + H2O → D-Fructose_6-phosphate + Orthophosphate  (no Compartment)

85. transketolase (R0294)
   D-Fructose_6-phosphate + (2R)-2-Hydroxy-3-(phosphonooxy)-propanal ⇌ D-Erythrose_4-phosphate + D-Xylulose_5-phosphate  (no Compartment)

86. phospho-2-dehydro-3-deoxyheptonate aldo (R0140)
   D-Erythrose_4-phosphate + H2O + Phosphoenolpyruvate → 2-Dehydro-3-deoxy-D-arabino-heptonate_7-phosphate + Orthophosphate  (no Compartment)

87. 3-dehydroquinatesynthase (R0020)
   2-Dehydro-3-deoxy-D-arabino-heptonate_7-phosphate → 3-Dehydroquinate + Orthophosphate  (no Compartment)

88. enolase (R0187)
   3-Dehydroquinate ⇌ 3-Dehydroshikimate + H2O  (no Compartment)

89. putative 3-dehydroquinatedehydratase (R0033)
   3-Dehydroshikimate ⇌ 3,4-Dihydroxybenzoate + H2O  (no Compartment)

90. shikimatedehydrogenease (R0154)
   NADP + Shikimate ⇌ 3-Dehydroshikimate + H + NADPH  (no Compartment)

91. Transaldolase superfamily (R0314)
   D-Sedoheptulose_7-phosphate + (2R)-2-Hydroxy-3-(phosphonooxy)-propanal ⇌ D-Erythrose_4-phosphate + D-Fructose_6-phosphate  (no Compartment)

92. fructose-bisphosphatealdolase (R0370)
   D-Erythrose_4-phosphate + Glycerone_phosphate → Sedoheptulose_1,7-bisphosphate  (no Compartment)

93. glucose-6-phosphate isomerase A (R0301)
   D-Glucose_6-phosphate ⇌ D-Fructose_6-phosphate  (no Compartment)

94. mannitol-1-phosphate5-dehydrogenase (R0305)
   D-Mannitol_1-phosphate + NAD ⇌ D-Fructose_6-phosphate + H + NADH  (no Compartment)

95. mannose-6-phosphate isomerase (R0306)
   D-Mannose_6-phosphate ⇌ D-Fructose_6-phosphate  (no Compartment)

96. glucosamine-fructose-6-phosphateaminotransferase (R0327)
   D-Fructose_6-phosphate + L-Glutamine → D-Glucosamine_6-phosphate + L-Glutamate  (no Compartment)

97. phosphoglucosamine mutase (R0298)
   D-Glucosamine_6-phosphate → D-Glucosamine_1-phosphate  (no Compartment)

98. glucosamine-1-phosphateN-acetyltransferase (R0263)
   Acetyl-CoA + D-Glucosamine_1-phosphate → CoA + N-Acetyl-D-glucosamine_1-phosphate  (no Compartment)

99. UDP-N-acetylglucosaminepyrophosphorylase (R0355)
   N-Acetyl-D-glucosamine_1-phosphate + UTP ⇌ Pyrophosphate + UDP-N-acetyl-D-glucosamine  (no Compartment)

100. UDP-N-acetylglucosamine1-carboxyvinyltransferase1 (R0336)
   Phosphoenolpyruvate + UDP-N-acetyl-D-glucosamine ⇌ Orthophosphate + UDP-N-acetyl-3-(1-carboxyvinyl)-D-glucosamine  (no Compartment)

101. putative UDP-N-acetylenolpyruvoylglucosaminereductase (R0350)
   H + NADPH + UDP-N-acetyl-3-(1-carboxyvinyl)-D-glucosamine → NADP + UDP-N-acetylmuramate  (no Compartment)

102. UDP-N-Aacerylmuramate-alanine ligase (R0668)
   ATP + L-Alanine + UDP-N-acetylmuramate ⇌ ADP + Orthophosphate + UDP-N-acetylmuramoyl-L-alanine  (no Compartment)

103. capsularpolysaccharidesynthesisenzymeCap5P (R0351)
   H2O + UDP-N-acetyl-D-glucosamine ⇌ N-Acetyl-D-mannosamine + UDP  (no Compartment)

104. N-acetylneuraminatelyasesubunit (R0333)
   N-Acetylneuraminate ⇌ N-Acetyl-D-mannosamine + Pyruvate  (no Compartment)

105. dihydrodipicolinate synthase (R0094)
   L-Aspartate_4-semialdehyde + Pyruvate → 2,3-Dihydrodipicolinate + 2 H2O  (no Compartment)

106. dihydrodipicolinate reductase (R0019)
   2,3-Dihydrodipicolinate + H + NADPH ⇌ 2,3,4,5-Tetrahydrodipicolinate + NADP  (no Compartment)

107. tetrahydrodipicolinate acetyltransferase (R0157)
   2,3,4,5-Tetrahydrodipicolinate + H2O + Succinyl-CoA → CoA + N-Succinyl-2-L-amino-6-oxoheptanedioate  (no Compartment)

108. N-succinyl diaminopimelate aminotransferase (R0135)
   L-Glutamate + N-Succinyl-2-L-amino-6-oxoheptanedioate ⇌ 2-Oxoglutarate + N-Succinyl-LL-2,6-diaminoheptanedioate  (no Compartment)

109. aspartate transaminase (R0092)
   2-Oxoglutarate + L-Aspartate ⇌ L-Glutamate + Oxaloacetate  (no Compartment)

110. branched-chainaminoacidaminotransferase (R0037)
   3-Methyl-2-oxobutanoate + L-Glutamate → 2-Oxoglutarate + L-Valine  (no Compartment)

111. NAD-specificglutamatedehydrogenase (R0098)
   H2O + L-Glutamate + NAD ⇌ 2-Oxoglutarate + H + NADH + NH3  (no Compartment)

112. branched-chainaminoacidaminotransferase (R0106)
   2-Oxoglutarate + L-Isoleucine ⇌ L-Glutamate + (R)-2-Oxo-3-methylpentanoate  (no Compartment)

113. asparagine synthase (R0057)
   ATP + H2O + L-Aspartate + L-Glutamine ⇌ AMP + L-Asparagine + L-Glutamate + Pyrophosphate  (no Compartment)

114. L-asparaginase (R0091)
   H2O + L-Asparagine → L-Aspartate + NH3  (no Compartment)

115. asparto kinase II (R0058)
   ATP + L-Aspartate → 4-Phospho-L-aspartate + ADP  (no Compartment)

116. aspartate semialdehyde dehydrogenase (R0046)
   4-Phospho-L-aspartate + H + NADPH → L-Aspartate_4-semialdehyde + NADP + Orthophosphate  (no Compartment)

117. homoserine dehydrogenase (R0105)
   L-Homoserine + NADP ⇌ H + L-Aspartate_4-semialdehyde + NADPH  (no Compartment)

118. adenylosuccinatesynthase (R0080)
   GTP + IMP + L-Aspartate ⇌ GDP + N6-(1,2-Dicarboxyethyl)-AMP + Orthophosphate  (no Compartment)

119. adenylosuccinatelyase (R0751)
   N6-(1,2-Dicarboxyethyl)-AMP ⇌ AMP + Fumarate  (no Compartment)

120. aspartate1-decarboxylase (R0093)
   L-Aspartate → CO2 + beta-Alanine  (no Compartment)

121. dipeptidase (R0068)
   Carnosine + H2O ⇌ L-Histidine + beta-Alanine  (no Compartment)

122. RNAmethyltransferase homolog (R0102)
   L-Histidine + S-Adenosyl-L-methionine → N(pai)-Methyl-L-histidine + S-Adenosyl-L-homocysteine  (no Compartment)

123. 5'-methylthioadenosine nucleosidase / S-adenosylhomocysteine nucleosidase (R0151)
   H2O + S-Adenosyl-L-homocysteine ⇌ Adenine + S-Ribosyl-L-homocysteine  (no Compartment)

124. purinenucleosidephosphorylase (R0655)
   Adenosine + Orthophosphate ⇌ Adenine + D-Ribose_1-phosphate  (no Compartment)

125. purinenucleosidephosphorylase (R0656)
   Deoxyadenosine + Orthophosphate ⇌ 2-Deoxy-D-ribose_1-phosphate + Adenine  (no Compartment)

126. phosphopentomutase (R0252)
   2-Deoxy-D-ribose_1-phosphate ⇌ 2-Deoxy-D-ribose_5-phosphate  (no Compartment)

127. deoxyribose-phosphate aldolase (R0236)
   Acetaldehyde + (2R)-2-Hydroxy-3-(phosphonooxy)-propanal ⇌ 2-Deoxy-D-ribose_5-phosphate  (no Compartment)

128. ribokinase (R0292)
   ATP + Deoxyribose ⇌ 2-Deoxy-D-ribose_5-phosphate + ADP  (no Compartment)

129. purinenucleosidephosphorylase (R0657)
   Deoxyguanosine + Orthophosphate ⇌ 2-Deoxy-D-ribose_1-phosphate + Guanine  (no Compartment)

130. purinenucleosidephosphorylase (R0660)
   Guanosine + Orthophosphate ⇌ D-Ribose_1-phosphate + Guanine  (no Compartment)

131. phosphopentomutase, phosphoglucosamine-mutase (R0309)
   D-Ribose_1-phosphate ⇌ D-Ribose_5-phosphate  (no Compartment)

132. ribokinase (R0278)
   ATP + D-Ribose ⇌ ADP + D-Ribose_5-phosphate  (no Compartment)

133. ribose-phosphate pyrophosphokinase (R0279)
   ATP + D-Ribose_5-phosphate ⇌ 5-Phospho-D-ribose_1-diphosphate + AMP  (no Compartment)

134. anthranilatephosphoribosyltransferase (R0056)
   5-Phospho-D-ribose_1-diphosphate + Anthranilate ⇌ N-(5-Phospho-D-ribosyl)anthranilate + Pyrophosphate  (no Compartment)

135. phosphoriborylanthranilateisomerase (R0125)
   N-(5-Phospho-D-ribosyl)anthranilate ⇌ 1-(2-Carboxyphenylamino)-1'-deoxy-D-ribulose_5'-phosphate  (no Compartment)

136. indole-3-glycerolphosphatesynthase (R0014)
   1-(2-Carboxyphenylamino)-1'-deoxy-D-ribulose_5'-phosphate ⇌ CO2 + H2O + Indoleglycerol_phosphate  (no Compartment)

137. tryptophan synthase (R0083)
   Indoleglycerol_phosphate ⇌ Indole + (2R)-2-Hydroxy-3-(phosphonooxy)-propanal  (no Compartment)

138. tryptophane synthase (R0114)
   Indole + L-Serine ⇌ H2O + L-Tryptophane  (no Compartment)

139. tryptophan synthase (R0115)
   Indoleglycerol_phosphate + L-Serine ⇌ H2O + L-Tryptophane + (2R)-2-Hydroxy-3-(phosphonooxy)-propanal  (no Compartment)

140. R0219
   0.0008 ATP + 0.00033 Acetyl-CoA + 0.0004 CoA + 0.4775 D-Glucose + 0.00067 FAD + 0.0398 Glycine + 13.3495 K + 0.1161 L-Alanine + 0.0288 L-Arginine + 0.5959 L-Aspartate + 0.5256 L-Glutamate + 0.0086 L-Glutamine + 0.0169 L-Histidine + 0.0481 L-Isoleucine + 0.0222 L-Leucine + 0.0405 L-Lysine + 0.0222 L-Methionine + 0.0043 L-Phenylalanine + 0.1293 L-Proline + 0.0756 L-Serine + 0.0156 L-Threonine + 0.0017 L-Tryptophane + 0.0162 L-Valine + 0.8953 Mg2 + 0.01433 NAD + 0.00033 NADH + 0.00087 NADP + 0.00267 NADPH + 1.9895 Na + 0.9947 Orthophosphate + 2e-05 Succinyl-CoA → 1gPool  (no Compartment)

141. R0223
   39.94 ATP + 0.462 Glycine + 0.492 L-Alanine + 0.268 L-Arginine + 0.433 L-Asparagine + 0.446 L-Aspartate + 0.048 L-Cysteine + 0.497 L-Glutamate + 0.318 L-Glutamine + 0.178 L-Histidine + 0.658 L-Isoleucine + 0.699 L-Leucine + 0.576 L-Lysine + 0.202 L-Methionine + 0.343 L-Phenylalanine + 0.246 L-Proline + 0.469 L-Serine + 0.443 L-Threonine + 0.057 L-Tryptophane + 0.298 L-Tyrosine + 0.514 L-Valine → 1gProtein + 39.94 ADP + 39.94 Orthophosphate  (no Compartment)

142. glyceraldehyde-3-phosphate dehydrogenase (R0237)
   NAD + Orthophosphate + (2R)-2-Hydroxy-3-(phosphonooxy)-propanal ⇌ 3-Phospho-D-glyceroyl_phosphate + H + NADH  (no Compartment)

143. putative acylphosphatase (R0258)
   3-Phospho-D-glyceroyl_phosphate + H2O → 3-Phospho-D-glycerate + Orthophosphate  (no Compartment)

144. D-3-phosphoglyceratedehydrogenase (R0041)
   3-Phospho-D-glycerate + NAD ⇌ 3-Phosphonooxypyruvate + H + NADH  (no Compartment)

145. phosphoglycerate mutase (R0254)
   2-Phospho-D-glycerate ⇌ 3-Phospho-D-glycerate  (no Compartment)

146. phosphoglycerate kinase (R0269)
   3-Phospho-D-glycerate + ATP ⇌ 3-Phospho-D-glyceroyl_phosphate + ADP  (no Compartment)

147. triosephosphate isomerase (R0238)
   (2R)-2-Hydroxy-3-(phosphonooxy)-propanal ⇌ Glycerone_phosphate  (no Compartment)

148. tagatose1,6-diphosphatealdolase (R0317)
   D-Tagatose_1,6-bisphosphate ⇌ Glycerone_phosphate + (2R)-2-Hydroxy-3-(phosphonooxy)-propanal  (no Compartment)

149. fructose-bisphosphate aldolase (R0359)
   D-Fructose_1,6-bisphosphate ⇌ Glycerone_phosphate + (2R)-2-Hydroxy-3-(phosphonooxy)-propanal  (no Compartment)

150. alkalinephosphataseIIIprecursor (R0444)
   Glycerone_phosphate + H2O → Glycerone + Orthophosphate  (no Compartment)

151. dihydroxyacetonekinase (R0428)
   ATP + Glycerone → ADP + Glycerone_phosphate  (no Compartment)

152. glycerol-3-phosphatedehydrogenase (R0460)
   NADP + sn-Glycerol_3-phosphate ⇌ Glycerone_phosphate + H + NADPH  (no Compartment)

153. transketolase (R0315)
   D-Sedoheptulose_7-phosphate + (2R)-2-Hydroxy-3-(phosphonooxy)-propanal ⇌ D-Ribose_5-phosphate + D-Xylulose_5-phosphate  (no Compartment)

154. ribose 5-phosphate isomerase A (R0310)
   D-Ribose_5-phosphate ⇌ D-Ribulose_5-phosphate  (no Compartment)

155. L-ribulokinase (R0280)
   ATP + D-Ribulose ⇌ ADP + D-Ribulose_5-phosphate  (no Compartment)

156. putative hexulose-6-phosphate synthase (R0311)
   D-Ribulose_5-phosphate + Formaldehyde → D-Arabino-6-hexulose_3-phosphate  (no Compartment)

157. ribitol-5-phosphate 2-dehydrogenase (R0312)
   D-Ribulose_5-phosphate + NADPH ⇌ D-Ribitol_5-phosphate + NADP  (no Compartment)

158. D-ribitol-5-phosphate cytidylyltransferase (R0290)
   CTP + D-Ribitol_5-phosphate ⇌ CDPribitol + Pyrophosphate  (no Compartment)

159. R0384
   40 CDPribitol + (Gro-P)3_N-Acetyl-D-mannosamine-N-acetyl-D-glucosamine-c55p → 40 CMP + unmodified Wallteichoic acid-c55p  (no Compartment)

160. R0400
   39 UDP-N-acetyl-D-glucosamine + unmodified Wallteichoic acid-c55p → N-acetyl-D-glucosaminemodified Wallteichoic acid-c55p + 39 UDP  (no Compartment)

161. ribulose-phosphate 3-epimerase (R0313)
   D-Ribulose_5-phosphate ⇌ D-Xylulose_5-phosphate  (no Compartment)

162. putative hexulose-6-phosphate synthase (R0368)
   D-Ribulose_5-phosphate + Formaldehyde → 3-Oxohexulose_6-phosphate  (no Compartment)

163. spontaneous (R0363)
   3-Oxohexulose_6-phosphate ⇌ D-Fructose_6-phosphate  (no Compartment)

164. R0628
   D-Ribulose_5-phosphate → 3,4-Dihydroxy-2-butanone_4-phosphate + Formate + H  (no Compartment)

165. riboflavinsynthase betachain (R0587)
   3,4-Dihydroxy-2-butanone_4-phosphate + 4-(1-D-Ribitylamino)-5-amino-2,6-dihydroxypyrimidine → 6,7-Dimethyl-8-(1-D-ribityl)lumazine + 2 H2O + Orthophosphate  (no Compartment)

166. riboflavinsynthase alphachain (R0566)
   2 6,7-Dimethyl-8-(1-D-ribityl)lumazine → 4-(1-D-Ribitylamino)-5-amino-2,6-dihydroxypyrimidine + Riboflavin  (no Compartment)

167. riboflavinkinase (R0617)
   ATP + Riboflavin → ADP + FMN  (no Compartment)

168. FADsynthaseribC (R0609)
   ATP + FMN → FAD + Pyrophosphate  (no Compartment)

169. formateacetyltransferase (R0264)
   Acetyl-CoA + Formate ⇌ CoA + Pyruvate  (no Compartment)

170. thereoninedehydratase (R0116)
   L-Serine ⇌ NH3 + Pyruvate  (no Compartment)

171. L-lactate dehydrogenase 1  (ldhA) (R0185)
   NAD + (S)-Lactate ⇌ H + NADH + Pyruvate  (no Compartment)

172. acetolactatesynthase (R0192)
   2-(alpha-Hydroxyethyl)thiamine_diphosphate + Pyruvate → Thiamin_diphosphate + (S)-2-Acetolactate  (no Compartment)

173. pyruvate dehydrogenase; acetolactatesynthase (R0194)
   Pyruvate + Thiamin_diphosphate → 2-(alpha-Hydroxyethyl)thiamine_diphosphate + CO2  (no Compartment)

174. acetolactatesynthase (R0193)
   2-Oxobutanoate + 2-(alpha-Hydroxyethyl)thiamine_diphosphate → Thiamin_diphosphate + (S)-2-Aceto-2-hydroxybutanoate  (no Compartment)

175. putative indole-3-pyruvate decarboxylase (R0251)
   2-(alpha-Hydroxyethyl)thiamine_diphosphate ⇌ Acetaldehyde + Thiamin_diphosphate  (no Compartment)

176. putative threoninealdolase (R0087)
   L-Allothreonine ⇌ Acetaldehyde + Glycine  (no Compartment)

177. putative threoninealdolase (R0119)
   L-Threonine ⇌ Acetaldehyde + Glycine  (no Compartment)

178. aldehyde dehydrogenase (R0178)
   Acetaldehyde + H2O + NAD → Acetate + H + NADH  (no Compartment)

179. alcohol dehydrogenase/ acetaldehyde dehydrogenase (R0190)
   Ethanol + NAD ⇌ Acetaldehyde + H + NADH  (no Compartment)

180. alcohol dehydrogenase/ acetaldehydedehydrogenase (R0260)
   Acetaldehyde + CoA + NAD → Acetyl-CoA + H + NADH  (no Compartment)

181. hypothetical protein,similartoN-acetyltransferase (R0109)
   Acetyl-CoA + L-Lysine → CoA + N6-Acetyl-L-lysine  (no Compartment)

182. hydroxymethylglutaryl-CoAsynthase (R0265)
   Acetoacetyl-CoA + Acetyl-CoA + H2O ⇌ CoA + (S)-3-Hydroxy-3-methylglutaryl-CoA  (no Compartment)

183. hydroxymethylglutaryl-CoA reductase (R0404)
   2 H + 2 NADPH + (S)-3-Hydroxy-3-methylglutaryl-CoA → CoA + 2 NADP + (R)-Mevalonate  (no Compartment)

184. mevalonatekinase (R0424)
   ATP + (R)-Mevalonate → ADP + (R)-5-Phosphomevalonate  (no Compartment)

185. phosphomevalonatekinase (R0423)
   ATP + (R)-5-Phosphomevalonate → ADP + (R)-5-Diphosphomevalonate  (no Compartment)

186. mevalonatediphosphate decarboxylase (R0422)
   ATP + (R)-5-Diphosphomevalonate → ADP + CO2 + Isopentenyl_diphosphate + Orthophosphate  (no Compartment)

187. undecaprenylpyrophosphatasesynthetase (R0234)
   Isopentenyl_diphosphate + trans,trans-Farnesyl_diphosphate → Pyrophosphate + trans,trans,cis-Geranylgeranyl_diphosphate  (no Compartment)

188. polyprenylpyrophosphate synthetase (R0419)
   Isopentenyl_diphosphate + all-trans-Heptaprenyl_diphosphate → Pyrophosphate + all-trans-Octaprenyl_diphosphate  (no Compartment)

189. putative 1,4-dihydroxy-2-naphthodateoctaprenyltransferase (R0562)
   1,4-Dihydroxy-2-naphthoate + all-trans-Octaprenyl_diphosphate → 2-Demethylmenaquinone + CO2 + Pyrophosphate  (no Compartment)

190. menaquinone biosynthesis methyltransferase (R0576)
   2-Demethylmenaquinone + S-Adenosyl-L-methionine → Menaquinol + S-Adenosyl-L-homocysteine  (no Compartment)

191. R0228
   Menaquinol → MKbiomass  (no Compartment)

192. menaquinol oxidase (R0372)
   Cytochrome b + Menaquinol → Cytochrome_b_reduced + Menaquinone  (no Compartment)

193. nitrate reductase (R0367)
   Cytochrome_b_reduced + Nitrate ⇌ Cytochrome b + H2O + Nitrite  (no Compartment)

194. nitratereductase (R0375)
   Ferrocytochrome c + Nitrate ⇌ Ferricytochrome c + Nitrite  (no Compartment)

195. nitritereductase/ assimilatory nitritereductase (R0376)
   3 H + 3 NADH + Nitrite → 2 H2O + 3 NAD + NH3  (no Compartment)

196. nitritereductase/ assimilatory nitritereductase (R0377)
   3 H + 3 NADPH + Nitrite → 2 H2O + 3 NADP + NH3  (no Compartment)

197. R0229
   Menaquinone → MKbiomass  (no Compartment)

198. malate:quinoneoxidoreductase (R0242)
   Menaquinone + (S)-Malate → Menaquinol + Oxaloacetate  (no Compartment)

199. D-alanineaminotransferase (R0138)
   L-erythro-4-Hydroxyglutamate + Oxaloacetate → D-4-Hydroxy-2-oxoglutarate + D-Aspartate  (no Compartment)

200. malate dehydrogenase (R0243)
   NAD + (S)-Malate ⇌ H + NADH + Oxaloacetate  (no Compartment)

201. citrate synthase (R0266)
   Acetyl-CoA + H2O + Oxaloacetate → Citrate + CoA  (no Compartment)

202. aconitate hydratase (R0358)
   Citrate ⇌ H2O + cis-Aconitate  (no Compartment)

203. aconitate hydratase (R0357)
   H2O + cis-Aconitate ⇌ Isocitrate  (no Compartment)

204. isocitrate dehyrogenase (R0323)
   Isocitrate + NADP ⇌ H + NADPH + Oxalosuccinate  (no Compartment)

205. isocitrate dehyrogenase (R0334)
   Oxalosuccinate ⇌ 2-Oxoglutarate + CO2  (no Compartment)

206. branched-chainaminoacidaminotransferase (R0108)
   2-Oxoglutarate + L-Leucine ⇌ 4-Methyl-2-oxopentanoate + L-Glutamate  (no Compartment)

207. glutamine-ammonialigase (R0060)
   ATP + L-Glutamate + NH3 → ADP + L-Glutamine + Orthophosphate  (no Compartment)

208. carbamoyl-phosphatesynthase (R0017)
   2 ATP + CO2 + 2 H2O + L-Glutamine → 2 ADP + Carbamoyl_phosphate + L-Glutamate + Orthophosphate  (no Compartment)

209. carbamatekinase (R0207)
   ATP + CO2 + NH3 ⇌ ADP + Carbamoyl_phosphate  (no Compartment)

210. aspartate transcarbamoylase chainA (R0718)
   Carbamoyl_phosphate + L-Aspartate ⇌ N-Carbamoyl-L-aspartate + Orthophosphate  (no Compartment)

211. dihydroorotase (R0752)
   N-Carbamoyl-L-aspartate ⇌ H2O + (S)-Dihydroorotate  (no Compartment)

212. hypothetical protein,similar to dihydroorotatede hydrogenase (R0676)
   Oxygen + (S)-Dihydroorotate ⇌ H2O2 + Orotate  (no Compartment)

213. orotatephosphoribosyltransferase (R0753)
   5-Phospho-D-ribose_1-diphosphate + Orotate ⇌ Orotidine_5'-phosphate + Pyrophosphate  (no Compartment)

214. orotidine-5-phosphatedecarboxylase (R0754)
   Orotidine_5'-phosphate → CO2 + UMP  (no Compartment)

215. cytidylatekinase (R0712)
   ATP + UMP ⇌ ADP + UDP  (no Compartment)

216. uridinekinase (R0713)
   ATP + Uridine ⇌ ADP + UMP  (no Compartment)

217. uridinekinase (R0725)
   Uridine + dATP ⇌ UMP + dADP  (no Compartment)

218. uridinekinase (R0729)
   Uridine + dCTP ⇌ UMP + dCDP  (no Compartment)

219. uridinekinase (R0734)
   Uridine + dGTP ⇌ UMP + dGDP  (no Compartment)

220. uridinekinase (R0738)
   Uridine + dUTP ⇌ UMP + dUDP  (no Compartment)